MNXR201211: reaction in the MetaNetX namespace

Reaction: 4-methylsulfanyl-2-oxobutanoate (MNXM276) + L-kynurenine (MNXM733142) = 4-(2-aminophenyl)-2,4-dioxobutanoate (MNXM466) + L-methionine (MNXM738804)
Mass and charge balanced.

The same reaction in each source database:
- Rhea 69100: 4-methylsulfanyl-2-oxobutanoate + L-kynurenine = 4-(2-aminophenyl)-2,4-dioxobutanoate + L-methionine
